Colonic crypts
Organism: Homo sapiens
Source: UniProt tissue, tissue

Members (3):
1. AFAP1L1, SEPTIN4, XIAP